A KEGG ortholog group

Reactions catalysed
- Glycerol + NAD+ <=> D-Glyceraldehyde + NADH + H+ (R01036)
- Glycerol + NADP+ <=> D-Glyceraldehyde + NADPH + H+ (R01041)
- D-Galactose + NADH + H+ <=> Galactitol + NAD+ (R01093)
- D-Galactose + NADPH + H+ <=> Galactitol + NADP+ (R01095)
- Xylitol + NADP+ <=> D-Xylose + NADPH + H+ (R01431)
- L-Arabitol + NAD+ <=> L-Arabinose + NADH + H+ (R01758)
- L-Arabitol + NADP+ <=> L-Arabinose + NADPH + H+ (R01759)
- D-Sorbitol + NADP+ <=> alpha-D-Glucose + NADPH + H+ (R01787)
- Lactaldehyde + NAD+ <=> Methylglyoxal + NADH + H+ (R02531)
- Propane-1,2-diol + NADP+ <=> Lactaldehyde + NADPH + H+ (R02577)
- 6-Lactoyl-5,6,7,8-tetrahydropterin + NADP+ <=> 6-Pyruvoyltetrahydropterin + NADPH + H+ (R04285)
- Tetrahydrobiopterin + NADP+ <=> 6-(1'-Hydroxy-2'-oxopropyl)-tetrahydropterin + NADPH + H+ (R11764)

Pathways
- Pentose and glucuronate interconversions (map00040)
- Fructose and mannose metabolism (map00051)
- Galactose metabolism (map00052)
- Glycerolipid metabolism (map00561)
- Folate biosynthesis (map00790)
- Metabolic pathways (map01100)
- Biosynthesis of secondary metabolites (map01110)

Functional classification
- Enzymes > 1. Oxidoreductases > 1.1  Acting on the CH-OH group of donors > 1.1.1  With NAD+ or NADP+ as acceptor > 1.1.1.21  aldose reductase

This ortholog is aldehyde reductase.
KEGG ortholog K00011
Symbol: AKR1B
EC: 1.1.1.21

Genes in model organisms
- Homo sapiens (human): AKR1B1, AKR1B15, AKR1B10
- Mus musculus (house mouse): Akr1b1, Akr1b7, Akr1b8, Akr1b10
- Drosophila melanogaster (fruit fly): CG10638, CG10863, CG12766, ARY, CG6083, Akr1B, CG9436
- Caenorhabditis elegans (nematode): Y39G8B.1
- Rattus norvegicus (rat): Akr1b7, Akr1b1, Akr1b15, Akr1b10
- Danio rerio (zebrafish): akr1b1.2

Cross-references
- COG: COG0656
- GO: 0004032

References
- Bohren KM et al. The aldo-keto reductase superfamily. cDNAs and deduced amino acid sequences of human aldehyde and aldose reductases. J Biol Chem 264:9547-51 (1989) PMID:2498333
